FAD biosynthesis in Escherichia coli (strain K12)

Class: Cofactor biosynthesis

Sub-pathway: FAD from FMN
Step 1 of 1: Bifunctional riboflavin kinase/FMN adenylyltransferase, gene ribF (b0025), UniProt P0AG40, EC 2.7.1.26, 2.7.7.2
  riboflavin + ATP = FMN + ADP + H(+) [RHEA:14357]
  FMN + ATP + H(+) = FAD + diphosphate [RHEA:17237]
  Evidence for the pathway: by similarity
